Decreased, PCK1 expression (control point for glycolysis/gluconeogenesis pathway) leads to Accumulation, Fatty acid
Key event relationship 503, AOP-Wiki
Upstream event: Decreased, PCK1 expression (control point for glycolysis/gluconeogenesis pathway)
Downstream event: Accumulation, Fatty acid

Part of:
- AhR activation leading to hepatic steatosis (AOP 57)